PSKH2
Organism: Homo sapiens
Identifier: Q96QS6
Protein name: Serine/threonine-protein kinase H2

Regulation collected from pathway and interaction resources:
Binding partners, no direction known: CDC37 [HINT, IntAct, Lit-BM-17; PMID 32707033, 33961781, 25036637, 26186194]; HSP90AA1 [HINT, IntAct, Lit-BM-17; PMID 32707033, 33961781, 25036637, 22939624, 26186194]; HSP90AB1 [HINT, IntAct, Lit-BM-17; PMID 32707033, 33961781, 22939624, 26186194]

Intercellular roles and location: intracellular, receptor, transmembrane